3-Amino-2-hydroxy-4-methoxybenzoate
KEGG compound C22425
Also called: 3-Amino-2-hydroxy-4-methoxybenzoic acid

## Properties
  Formula: C8H9NO4
  Exact mass: 183.0532
  Mol weight: 183.16

## Reactions
  S-Adenosyl-L-methionine + 3-Amino-2,4-dihydroxybenzoate <=> S-Adenosyl-L-homocysteine + 3-Amino-2-hydroxy-4-methoxybenzoate (R12928, EC 2.1.1.380)
  ATP + 3-Amino-2-hydroxy-4-methoxybenzoate + Nitrite <=> AMP + Diphosphate + Cremeomycin + H2O (R12943, EC 6.7.1.1)

## Pathways
  Biosynthesis of various antibiotics (map00998)
  Metabolic pathways (map01100)
  Biosynthesis of secondary metabolites (map01110)

## Modules
  Cremeomycin biosynthesis, aspartate/3,4-AHBA => cremeomycin (M00951)
